Organism: Mus musculus

Receptors in cell-cell communication lists:
Egfr (Epidermal growth factor receptor): listed by ConnectomeDB2025; inferred from the human pair; PMID 28440478
Erbb2 (Receptor tyrosine-protein kinase erbB-2): listed by ConnectomeDB2025; inferred from the human pair; PMID 28440478
Erbb3 (Receptor tyrosine-protein kinase erbB-3): listed by ConnectomeDB2025; inferred from the human pair; PMID 28440478
Itga4 (Integrin alpha-4): listed by ConnectomeDB2025; inferred from the human pair; PMID 18635536, 25398877
Itga5 (Integrin alpha-5): listed by ConnectomeDB2025; inferred from the human pair; PMID 25398877
Itgav (Integrin alpha-V): listed by ConnectomeDB2025; inferred from the human pair; PMID 18635536, 25398877
Itgb1 (Integrin beta-1): listed by ConnectomeDB2025; inferred from the human pair; PMID 18635536, 25398877
Itgb3 (Integrin beta-3): listed by ConnectomeDB2025; inferred from the human pair; PMID 18635536, 25398877

Ligand: Pla2g2a
Protein name: Phospholipase A2, membrane associated